PPP6R3: innate immunity interactions
Curated in InnateDB. Organism: Homo sapiens.

PPP6R3 physically interacts with PPP6C (physical interaction). anti tag coimmunoprecipitation, kidney cell line, PMID 16769727